MTHFD2 (Homo sapiens): relations recorded in PathBank
These relations were computed from reaction records, so a cited paper may support only one of the underlying steps.

MTHFD2 catalyses a step that follows the step catalysed by AMT [PMID 6469978, 8218174, 12937168, 15355973, 21163947, 24733394]; ATIC.
MTHFD2 catalyses a step that precedes the step catalysed by ATIC; CA1; CNDP1; FAH; FBP1; GART; HAGH; ITPA; UGDH.